Curated chemical-gene interactions, Comparative Toxicogenomics Database
Organism: Poeciliopsis lucida

The compound results in increased expression of mRNA:
- ABCC2, ABCC3, ABCC4 (PMID 22580103)

The compound results in increased activity of protein:
- ABCB1 (PMID 22580103)

Compound: Cadmium Chloride (MeSH D019256)
